MNXR119436: 2-keto-4-hydroxy-5-phosphonopentanoate aldolase

Reaction: CO2 (MNXM13) + 2-keto-4-hydroxy-5-phosphopentanoate (MNXM147372) = H(+) (MNXM1) + oxaloacetate (MNXM46) + phosphonoacetaldehyde (MNXM803)
Mass and charge balanced.
Compounds:
- CO2 (MNXM13; chebi:16526), CO2, charge 0, SMILES O=C=O
- 2-keto-4-hydroxy-5-phosphopentanoate (MNXM147372; metacycM:CPD-16788), C5H7O7P, charge -2, SMILES O=C([O-])C(=O)CC(O)CP(=O)([O-])O
- H(+) (MNXM1; mnx:PROTON), H, charge 1, SMILES [H+]
- oxaloacetate (MNXM46; chebi:16452), C4H2O5, charge -2, SMILES O=C([O-])CC(=O)C(=O)[O-]
- phosphonoacetaldehyde (MNXM803; chebi:58383), C2H4O4P, charge -1, SMILES O=CCP(=O)([O-])O
EC numbers: 4.1.3; 4.1.3.-

The same reaction in each source database:
- MetaCyc RXN-15545 (2-keto-4-hydroxy-5-phosphonopentanoate aldolase): phosphonoacetaldehyde + oxaloacetate + H+ => 2-keto-4-hydroxy-5-phosphopentanoate + CO2
- ModelSEED rxn41724 (2-keto-4-hydroxy-5-phosphonopentanoate aldolase): Oxaloacetate + H+ + Phosphonoacetaldehyde = CO2 + 2-keto-4-hydroxy-5-phosphopentanoate
